MNXR197391: caffeoyl-CoA:cyanidin-3-O-glucoside 6''-O-acyltransferase

Reaction: Cyanidin 3-(6-p-caffeoyl)glucoside (MNXM1364614) + CoA (MNXM727276) = (E)-caffeoyl-CoA (MNXM1369521) + cyanidin 3-O-beta-D-glucoside (MNXM1371015) + 2 H(+) (MNXM1)
Mass and charge balanced.
Compounds:
- Cyanidin 3-(6-p-caffeoyl)glucoside (MNXM1364614; chebi:80476), C30H27O14, charge 1, SMILES O=C(/C=C/C1=CC=C(O)C(O)=C1)OC[C@H]1O[C@@H](OC2=CC3=C(O)C=C(O)C=C3[O+]=C2C2=CC(O)=C(O)C=C2)[C@H](O)[C@@H](O)[C@@H]1O
- CoA (MNXM727276; chebi:57287), C21H32N7O16P3S, charge -4, SMILES CC(C)(COP(=O)([O-])OP(=O)([O-])OC[C@H]1O[C@@H](N2C=NC3=C2N=CN=C3N)[C@H](O)[C@@H]1OP(=O)([O-])[O-])[C@@H](O)C(=O)NCCC(=O)NCCS
- (E)-caffeoyl-CoA (MNXM1369521; chebi:87136), C30H38N7O19P3S, charge -4, SMILES CC(C)(COP(=O)([O-])OP(=O)([O-])OC[C@H]1O[C@@H](N2C=NC3=C2N=CN=C3N)[C@H](O)[C@@H]1OP(=O)([O-])[O-])[C@@H](O)C(=O)NCCC(=O)NCCSC(=O)/C=C/C1=CC=C(O)C(O)=C1
- cyanidin 3-O-beta-D-glucoside (MNXM1371015; chebi:77857), C21H19O11, charge -1, SMILES [O-]C1=CC2=[O+]C(C3=CC(O)=C(O)C=C3)=C(O[C@@H]3O[C@H](CO)[C@@H](O)[C@H](O)[C@H]3O)C=C2C([O-])=C1
- H(+) (MNXM1; mnx:PROTON), H, charge 1, SMILES [H+]
EC numbers: 2.3.1.215 (anthocyanidin 3-O-glucoside 6''-O-acyltransferase)

The same reaction in each source database:
- KEGG R07928 (caffeoyl-CoA:cyanidin-3-O-glucoside 6''-O-acyltransferase): Cyanidin 3-O-glucoside + Caffeoyl-CoA <=> Cyanidin 3-(6-p-caffeoyl)glucoside + CoA
- MetaCyc RXN-16783 (anthocyanidin 3-glucoside acyltransferase): cyanidin-3-O-beta-D-glucoside + (E)-caffeoyl-CoA => cyanidin 3-O-beta-D-caffeoylglucoside + coenzyme A
